conserved hypothetical protein (PA1164)

Organism: Pseudomonas aeruginosa PAO1
Location: Cytoplasmic
Specific function: catalytic activity

Gene Ontology:
Function: catalytic activity